Pathway figure: Alternative (backdoor) androgen production and masculinization in the human fetus
Paper: Alternative (backdoor) androgen production and masculinization in the human fetus. Peter J. O’Shaughnessy, et al. PLoS Biol. 2019 Feb;17(2):e3000002. PMC6375548, Fig 1
Candidate Homo sapiens genes, from OCR of the figure and alias matching: SRD5A1, HSD3B1, AKR1C2, AKR1C3, SRD5A2, HSD17B6, CYP17A1, HSD17B3, AKR1C1, AKR1C4, HSD17B2, CYP11A1

Caption: The canonical pathway has potential Δ4 and Δ5 subpathways. The enzymes that catalyze each step are indicated within the arrows. Enzymes written in black on a gray arrow are essential components of the canonical pathway, and some appear in both canonical and backdoor pathways (e.g., CYP17A1). Enzymes written in black on a green background are specific to the backdoor pathway. Enzymes in gray text will carry out the described conversion, but they may not be the principal enzyme involved. Other enzymes, not shown, may also be involved in components of the backdoor pathway []. Human CYP17A1 can convert progesterone to 17α-hydroxyprogesterone, but 17–20 lyase activity is very low with 17α-hydroxyprogesterone as substrate, and significant androstenedione is not produced by the Δ4pathway in humans []. Similarly, 17OHDHP is a poor substrate for 17–20 lyase activity []. androstanediol, 5α-androstan-3α, 17β-diol; androstanedione, 5α-androstane-3,17-dione; androstenediol, androst-5-ene-3β,17β-diol; DHEA, dehydroepiandrosterone; DHT, dihydrotestosterone; 5αDHP, 5α-dihydroprogesterone; 17OHDHP, 17α-hydroxydihydroprogesterone.
